Pathway figure: In silico labeled JAK-STAT signaling pathway
Paper: In silico labeling reveals the time-dependent label half-life and transit-time in dynamical systems. Thomas Maiwald, et al. BMC Syst Biol. 2012;6:13-13. PMC3395849, Figure 2
Possible Homo sapiens genes, matched automatically to the figure's text: REG1A, STAT2, STAT5B, STAT6, STAT1, STAT3, STAT5A, STAT4

Caption: In silico labeled JAK-STAT signaling pathway. STAT molecules S (blue) are phosphorylated by an active receptor-kinase complex (pR) and form dimers (pS-pS). These dimers enter the nucleus, dissociate, and are subsequently dephosphorylated. Finally, the single STAT molecules re-enter the cytoplasm, where they can again be phosphorylated and thus continue the nuclear-cytoplasmic shuttling. The labeling approach is visualized by red spheres attached to the STAT molecules. At t = 0, all cytoplasmic STAT molecules are labeled. After the nuclear export, the label is removed from the molecule and enters the artificial pool of returned label. Consequently, an increasing fraction of cytoplasmic STAT molecules are not labeled which has to be considered in the calculation of fluxes for free and labeled entities. To determine the time-dependent label half-life and transit-time values, the labeling procedure is repeated for a series of time-points.
